Pathway figure: The mechanism by purinergic receptor P2Y12 drives ConA-mediated autoimmune hepatitis through hexokinase 2-dependent glycolysis pathway
Paper: Purinergic receptor P2Y12 boosts autoimmune hepatitis through hexokinase 2-dependent glycolysis in T cells. Wei Zhuang, et al. Int J Biol Sci. 2023;19(11). PMC10367548, F8
Automatic matches of the figure's words to Homo sapiens gene names (unchecked): P2RY12, HK2, IFNG

Caption: Summary of the mechanism by purinergic receptor P2Y12 drives ConA-mediated autoimmune hepatitis through hexokinase 2-dependent glycolysis pathway. Purinergic receptor P2Y12 (P2RY12) affects T cells HK2 stability through regulating PI3K/Akt signaling pathway and inhibiting lysosomal degradation in ConA-mediated autoimmune hepatitis
